boric acid
Xenopus laevis, Comparative Toxicogenomics Database, MeSH C032688

Effects on cell and tissue processes:
- boric acid affects regulation of oocyte maturation, in Ovary (PMID 27466210)
- boric acid affects spermatogenesis, in Testis (PMID 27466210)
